MIOX (Homo sapiens): relations recorded in Recon X
The pairs below are inferred automatically from reactions and complexes. Any citations are for those, not for the pair itself.

MIOX catalyses a step that follows the step catalysed by CDIPT [PMID 2425833, 15504367]; IMPA1 [PMID 1377913, 2906139, 9322233, 15504367, 17068342, 18364358]; IMPA2 [PMID 1377913, 2906139, 9322233, 15504367, 17068342, 18364358]; PLD2 [PMID 3135804, 15504367]; SLC2A13 [PMID 11500374, 12750891, 15504367, 18364358]; SLC5A11 [PMID 1372904, 7537337, 7789985, 12039040, 12133831, 12748858 and 2 more]; SLC5A3 [PMID 1372904, 7537337, 7789985, 12039040, 12133831, 12748858 and 3 more].
MIOX catalyses a step that precedes the step catalysed by AKR1A1 [PMID 1748675, 7669785, 15504367]; KL [PMID 10191290, 10690708, 11087858, 11818531, 15504367]; SLC17A5 [PMID 2768261, 10581036, 15504367].
MIOX controls consumption of myo-inositol [PMID 15504367, 18364358].
MIOX controls production of D-glucuronate [PMID 15504367, 18364358].